Convergent pathogenic pathways in Alzheimer’s and Huntington disease: Shared targets for drug development
Convergent pathogenic pathways in Alzheimer’s and Huntington disease: Shared targets for drug development. Dagmar E. Ehrnhoefer, et al. Nat Rev Drug Discov. ;10(11):853-867. PMC3206090, F5

Upregulation of autophagy is an efficient way to clear disease proteins in AD and HD, and therapeutic interventions have been tested against a variety of different targets. The balance between inhibition of autophagy by Akt and activation by AMPK has been shifted through treatment with resveratrol analogs, which increase AMPK activity. Inhibition of GSK3β through Lithium prevents excessive Tau phosphorylation and allows pro-survival CREB signalling (see above), autophagy is increased through inhibition of the IMPase pathway. Inhibition of mTOR with rapamycin and analog compounds lifts the block on autophagosome formation and is beneficial in both AD and HD mouse models. An mTOR independent pathway activating autophagy can be triggered by treatment with Valproate and is mediated a decrease in Inositol and IP3 levels. The Beclin 1-PI3K type III complex promotes autophagosome formation and loss or inhibition of either protein is detrimental in mouse and cell culture models of AD and HD. Autophagosomes not only engulf aggregates of disease proteins present in the cytoplasm but are also capable of generating Aβ through γ-secretase cleavage. Upon fusion with the lysosome, the autophagosome becomes acidic and lysosomal proteases such as the cathepsins degrade the disease proteins. Deletion of the endogenous cathepsin inhibitor cystatin B is beneficial in an AD mouse model. Furthermore mHtt interferes with lysosome function by impairing vesicle transport from the Golgi, resulting in a decrease of proteases in the lysosome. PSEN1 deletion or mutations interfere with the acidification of the lysosome, thus reducing the activity of lysosomal proteases and rendering autophagic protein degradation less efficient.

Automatic matches of the figure's words to Homo sapiens gene names (unchecked): IGF1, TSC1, GSK3B, TSC2, MTOR, HTT, PSEN1
